SMURF2 (SMAD specific E3 ubiquitin protein ligase 2)
Signalling relations curated in SPIKE. Organism: Homo sapiens.

Member of: SMURF1/2 (family)
Downstream: SMURF2 inhibits (-) PRICKLE1 by ubiquitination [Narimatsu 2009, PMID 19379695]
Interacts with: NEB (Y2H) [PMID 18157088]; FLNB (Y2H) [PMID 15231748]; TFPI2 (Y2H) [PMID 15231748]; GMEB1 (Y2H) [PMID 18157088]; FLNC (Y2H) [PMID 18157088]; UXT (Y2H) [PMID 18157088]; MRPL41 (Y2H) [PMID 18157088]; TCAP (Y2H) [PMID 18157088]; NEBL (Y2H) [PMID 18157088]; ACTA1 (Y2H) [PMID 18157088]; CUEDC1 (Y2H) [PMID 15231748]; RNF11 (Y2H) [PMID 15231748, 17145710]; CANX (Y2H) [PMID 15231748]; RAP1B [PMID 17318188]; EIF3E (Y2H) [PMID 18157088]; CCAR1 (Y2H) [PMID 18157088]; ABRAXAS2 (Y2H) [PMID 15231748]; ECHS1 (Y2H) [PMID 18157088]; SMAD7 [PMID 11163210, 15231748]; TNPO3 (Y2H) [PMID 15231748]; LMCD1 (Y2H) [PMID 18157088]; TTN (Y2H) [PMID 18157088]; TNNI2 (Y2H) [PMID 18157088]; TNNI3 (Y2H) [PMID 18157088]; TNNT1 (Y2H) [PMID 18157088]
Interacts with: FHL2 (Y2H) [PMID 18157088]; TXNIP (Y2H) [PMID 15231748]; SMAD5 (Y2H) [PMID 15231748]; DES (Y2H) [PMID 18157088]; GFM1 (Y2H) [PMID 18157088]; MRPL19 (Y2H) [PMID 18157088]; SF3A2 (Y2H) [PMID 15231748]; SQSTM1 (Y2H) [PMID 18157088]; EEF1G (Y2H) [PMID 18157088]; ARHGAP5 (Y2H) [PMID 15231748]; RNF111 (Y2H) [PMID 15231748]; SMAD1 (Y2H) [PMID 15231748]; NDUFA1 (Y2H) [PMID 18157088]; TMEM139 (Y2H) [PMID 15231748]; ACBD3 (Y2H) [PMID 15231748]; LAPTM5 (Y2H) [PMID 15231748]; SMURF2 (Y2H) [PMID 15231748]; SMURF2 (Y2H) [PMID 15231748]; MYBPC3 (Y2H) [PMID 18157088]; ACOX3 (Y2H) [PMID 15231748]; SMAD6 (Y2H) [PMID 15231748]; TRAF4 (Y2H) [PMID 15231748]; SNRNP70 (Y2H) [PMID 15231748]; NOMO1 (Y2H) [PMID 18157088]; STAMBP (Y2H) [PMID 17145710]
Interacts with: MYOZ1 (Y2H) [PMID 18157088]; SMAD2 (Y2H) [PMID 15231748]; SPART (Y2H) [PMID 15231748]; MRPL2 (Y2H) [PMID 18157088]; ATP5F1B (Y2H) [PMID 18157088]; DCAF6 (Y2H) [PMID 18157088]; DGCR2 (Y2H) [PMID 15231748]; DAZAP2 (IP) [PMID 15231748, 16713569]; DAB2 (IP) [PMID 15231748, 16713569]